a Fe(II)-siderophore (cpd42135) in ModelSEED biochemistry

Consumed in:
- NAD + H+ + 2 a Fe(II)-siderophore <=> NADH + 2 a Fe(III)-siderophore (rxn48950)
- NADP + H+ + 2 a Fe(II)-siderophore <=> NADPH + 2 a Fe(III)-siderophore (rxn49847)